# DNA Binding;DNA-Binding: sequence-specific;TF Binding: TF co-factor binding;TF Gene;Transactivation
Organism: Homo sapiens
Source: Lambert2018, tfcat annot

Members (3):
- E2F4, NKX3-2, SPDEF